Curated chemical-gene interactions, Comparative Toxicogenomics Database
Organism: Mus musculus

The compound affects the expression of protein:
- Casp1, Nlrp3 (PMID 25929180)

The compound results in increased expression of mRNA:
- Hmox1, Txnrd1 (PMID 23445166)

The compound results in increased expression of protein:
- Ifng, Il4 (PMID 12062936)

Effects on cell and tissue processes:
- the compound results in decreased retinoic acid receptor signaling pathway, in Embryo, Mammalian, Mesoderm, Multipotent Stem Cells (PMID 31652400)
- the compound results in decreased smoothened signaling pathway, in 3T3 Cells (PMID 31652400)

Compound: Thiram (MeSH D013893)
